Reaction: dextrin 6-alpha-D-glucanohydrolase
KEGG reaction R02109

Equation:
Starch + H2O <=> Amylose + alpha-D-Glucose

Compounds:
H2O (C00001, H2O)
alpha-D-Glucose (C00267, C6H12O6)
Starch (C00369, (C12H20O10)n)
Amylose (C00718, (C6H10O5)n)

Substrate-product pairs:
alpha-D-Glucose / Starch (RC00049)

Enzymes:
amylo-alpha-1,6-glucosidase (EC 3.2.1.33)

Orthologs:
glycogen debranching enzyme (AGL, K01196): human AGL; budding yeast GDB1

Comment:
Same as: R06158
